Cofactors and Vitamins Pool in Arabidopsis thaliana
Subsystem of OptFlux repository model AraGEM, a genome-scale metabolic model of Arabidopsis thaliana. It holds 8 reactions.

reaction | equation | compartment | EC | gene rule | PMID
V0001 | Folate_c [cytosol] → Folate_biomass [biomass] | several | - | - | -
V0002 | Riboflavin_c [cytosol] → Riboflavin_biomass [biomass] | several | - | - | -
V0003 | Biotin_c [cytosol] → Biotin_biomass [biomass] | several | - | - | -
V0004 | Chlorophyll a_c [cytosol] → Chlorophyll a_biomass [biomass] | several | - | - | -
V0005 | Ubiquinone_c [cytosol] → Ubiquinone_biomass [biomass] | several | - | - | -
V0006 | Thiamin_c [cytosol] → Thiamin_biomass [biomass] | several | - | - | -
V0007 | Nicotinamide_c [cytosol] → Nicotinamide_biomass [biomass] | several | - | - | -
V0008 | CoA_c [cytosol] → CoA_biomass [biomass] | several | - | - | -